Curated chemical-gene interactions, Comparative Toxicogenomics Database
Organism: Oryctolagus cuniculus

The compound results in decreased activity of protein:
- TGM1 (PMID 2884032)

Effects on cell and tissue processes:
- the compound affects cholesterol metabolic process, in Trachea, Epithelial Cells, Cells, Cultured (PMID 2884032)
- [the compound affects cholesterol metabolic process] which results in decreased abundance of cholesteryl sulfate, in Trachea, Epithelial Cells, Cells, Cultured (PMID 2884032)
- the compound results in decreased positive regulation of epithelial cell differentiation, in Trachea, Epithelial Cells, Cells, Cultured (PMID 2884032)

Compound: Am 580 (MeSH C068073)
